Automatic matches of the figure's words to Homo sapiens gene names (unchecked): TLR1, TLR3, TLR4, TLR5, TLR6, TLR8, TLR9, TLR2, TLR7, TLR10, NFKB1, NFKB2, REL, RELA, RELB, IL6, IL12A, IL12B, IL18, TNF, IFNG, IL17A, IL13

Caption: Pathophysiology of inflammatory bowel disease. Disruption of the epithelial layer causes increased permeability of luminal antigens through the epithelial layer. These antigen presenting cells (macrophages—Mϕ and dendritic cells—DC) are activated by recognition of antigens via toll-like receptors (TLR). Activation of the antigen presenting cells results in activation of the nuclear factor kappa-light-chain-enhancer of activated B cells (NF-κB) pathway, which stimulates the production of inflammatory cytokines (interleukin (IL)-6, IL-12, IL-23, IL-1β, and TNFα) via increased transcription. Antigen presenting cells then process the antigen and present it to T cells, in turn promoting their differentiation and leading to production cytokines (IFNγ and IL-17) that are responsible for moderating cell-mediated immunity. Natural killer cells (NK cells) participate in surveillance to infectious pathogens and are the main source of IL-13, which is responsible for disruption of the epithelial barrier.
Paper: Role of Inflammation in Pathophysiology of Colonic Disease: An Update. Noha Ahmed Nasef, et al. Int J Mol Sci. 2020 Jul;21(13):4748. PMC7370289, F2
Pathway figure: Pathophysiology of inflammatory bowel disease
